Protein: RPS6KA6 (ribosomal protein S6 kinase A6)
Species: Homo sapiens
Database: PhosphoSitePlus regulatory sites
Protein type: EC 2.7.11.1; KINASE; Kinase, protein; Protein kinase, AGC; Protein kinase, Ser/Thr (non-receptor)
UniProt: Q9UK32

Modified sites with a known effect (4):
- S232 phosphorylation: DQEKKAYsFCGTVEY | domain Pkinase | function: protein conformation; enzymatic activity, induced | process: carcinogenesis, induced; cell motility, induced | PMID 15632195; 34261798
- S372 phosphorylation: TAKTPKDsPGLPASA | domain Pkinase_C | function: enzymatic activity, induced | PMID 15632195
- S389 phosphorylation: HQLFKGFsFVATSIA | domain Pkinase_C | function: enzymatic activity, induced | PMID 15632195
- T581 phosphorylation: GENGLLLtPCYTANF | domain Pkinase | function: phosphorylation; enzymatic activity, induced | note: phosphorylation of S389 | PMID 15632195
